A KEGG ortholog group

Pathways
* Virion - Lassa virus and SFTS virus (map03273)

Functional classification
* KEGG Orthology (KO) > Brite Hierarchies > Viral protein families > Viral proteins
* KEGG Orthology (KO) > Brite Hierarchies > Viral protein families > Viral fusion proteins
* Viral proteins > -ssRNA viruses > Crimean-Congo hemorrhagic fever virus (Crimean-Congo hemorrhagic fever orthonairovirus)
* Viral fusion proteins > Class II fusion proteins > Nairoviridae
* Virus entry [br03220.html] > Viral entry protein - human receptor protein interactions

This ortholog is Orthonairovirus envelopment polyprotein.
KEGG ortholog K24573
Symbol: GP

References
* Sanchez AJ et al. Characterization of the glycoproteins of Crimean-Congo hemorrhagic fever virus. J Virol 76:7263-75 (2002) doi:10.1128/jvi.76.14.7263-7275.2002
* Suda Y et al. Analysis of the entry mechanism of Crimean-Congo hemorrhagic fever virus, using a vesicular stomatitis virus pseudotyping system. Arch Virol 161:1447-54 (2016) doi:10.1007/s00705-016-2803-1
